Caption: The complete Krebs, truncated Krebs and glyoxylate cycles. Abbreviations: α-ketoglytarate -KGL, α-ketoglytarate dehydrogenase – KGDH, acetyl-CoA – Ac-CoA, aspartate – ASP, citrate-CIT, gluconeogenesis – GNG, glutamate – GLU, glycogene – GLYC, glyoxylate-Glyox, isocitrate – ISC, isocitrate lyase – ICL, malate-MAL, malate synthase – MS, oxalacetate – OAA, phosphoenolpyruvate – PEP, succinate-SUC, transaminases (aminotransferases) – TRAM. The truncated Krebs cycle includes the OAA + GLU -> ASP + KGL reaction that is catalyzed by glutamate-glyoxylate-aminotransferase [58, 59]. TRAM reactions in mitochondria and cytosol are connected by common amino and keto acids. Thick lines represent rapid reaction steps, dashed lines – slow and easily inhibited steps, crossed out like is the blocked aconitase reaction, dotted like – malate synthase pathway that may have been recently lost in placental mammal common ancestor.
Paper: Evolution of glyoxylate cycle enzymes in Metazoa: evidence of multiple horizontal transfer events and pseudogene formation. Fyodor A Kondrashov, et al. Biol Direct. 2006;1:31-31. PMC1630690, F1
Pathway figure: The complete Krebs, truncated Krebs and glyoxylate cycles
